iSB619: Pyruvate Metabolism
Organism: Staphylococcus aureus subsp. aureus N315
11 reactions and 20 genes.

reaction | equation | compartment | EC | gene rule | PMID
Acetaldehyde dehydrogenase (acetylating) | Acetaldehyde + CoA + NAD+ → Acetyl-CoA + H+ + NADH | cytosol | 1.2.1.10 | SA_RS00885 | -
Acetyl-CoA carboxylase | Acetyl-CoA + ATP + Bicarbonate → ADP + H+ + Malonyl CoA + Phosphate | cytosol | 6.4.1.2 | (SA_RS08090 or SA_RS07685) and SA_RS08575 and SA_RS08570 and (SA_RS07690 or SA_RS08095) | -
2-isopropylmalate synthase | 3-Methyl-2-oxobutanoate + Acetyl-CoA + H2O → 3-Carboxy-3-hydroxy-4-methylpentanoate + CoA + H+ | cytosol | 2.3.3.13 | SA_RS10690 or SA_RS04750 | -
Pyruvate formate lyase | CoA + Pyruvate ⇌ Acetyl-CoA + Formate | cytosol | 2.3.1.54 | SA_RS01275 | -
Phosphotransacetylase | Acetyl-CoA + Phosphate ⇌ Acetyl phosphate + CoA | cytosol | 2.3.1.8 | eutD | -
Acetate kinase | Acetate + ATP ⇌ Acetyl phosphate + ADP | cytosol | 2.7.2.15, 2.7.2.1 | SA_RS08630 | -
Aldehyde dehydrogenase (acetaldehyde, NAD) | Acetaldehyde + H2O + NAD+ → Acetate + 2 H+ + NADH | cytosol | 1.2.1.3, 1.2.1.5 | SA_RS00980 and SA_RS09970 | -
Acetyl-CoA synthetase | Acetate + ATP + CoA → Acetyl-CoA + AMP + Diphosphate | cytosol | 6.2.1.1 | SA_RS13745 and SA_RS08765 | -
D-lactate dehydrogenase | D-Lactate + NAD+ ⇌ H+ + NADH + Pyruvate | cytosol | 1.1.1.28 | SA_RS13255 or SA_RS13445 | -
Pyruvate Oxidase (2) | H2O + H+ + 1.5 O2 + Phosphate + Pyruvate → Acetyl phosphate + CO2 + 2 Hydrogen peroxide | cytosol | - | SA_RS13340 | -
Malic enzyme (NAD) | L-Malate + NAD+ → CO2 + NADH + Pyruvate | cytosol | 1.1.1.38, 1.1.1.39 | SA_RS08580 | -